The Outer Membrane Fimbrial Usher Porin (FUP) Family (TC 1.B.11)

Transporter Classification Database family. Class 1: Channels/Pores; subclass 1.B: β-Barrel Porins. Superfamily: Outer Membrane Pore-forming Protein I (OMPP-I) Superfamily. 25 transport systems.

1.B.11.1.1  Type κ fimbrial usher, FacD
  Example: FacD of E. coli (P06970) [Gram-negative bacteria]
  Protein: faeD (P06970) - Outer membrane usher protein FaeD - Escherichia coli - 1 TMS - Cell outer membrane / Multi-pass membrane protein
  PMIDs: 2870470, 8577257, 1713284
  Pfam: PF00577

1.B.11.1.2  Type κ fimbrial usher, AfrB
  Example: AfrB of E. coli (Q07686) [Gram-negative bacteria]
  Protein: Q07686 - Usher protein - Escherichia coli - Cell outer membrane / Multi-pass membrane protein
  PMIDs: 1969392
  Pfam: PF00577

1.B.11.2.1  Type π fimbrial usher, PapC. The crystal structure of the PapC usher translocation domain has been solved (Daniels and Normark, 2008; Remaut et al., 2008). The crystal structure of the full-length PapC usher in complex with its cognate PapDG chaperone-subunit complex in a pre-activation state has been solved. This elucidated the molecular details of how the usher is specifically engaged by allosteric interactions with its substrate, preceding activation, and how the usher facilitates the transfer of subunits from the amino-terminal periplasmic domain to the CTDs during pilus assembly (Omattage et al. 2018).
  Example: PapC of E. coli (P07110) [Gram-negative bacteria]
  Protein: papC (P07110) - Outer membrane usher protein PapC - Escherichia coli - 1 TMS - Cell outer membrane / Multi-pass membrane protein
  Structures: 2VQI, 3FIP, 2KT6, 6CD2
  PMIDs: 2897064, 1357526, 12399496, 2572580, 7909802, 9501230
  Pfam: PF00577

1.B.11.2.2  Uncharacterized outer membrane usher protein YbgQ
  Example: YbgQ of Escherichia coli [Bacteria]
  Protein: ybgQ (P75750) - Uncharacterized outer membrane usher protein YbgQ - Escherichia coli (strain K12) - 1 TMS - Cell outer membrane / Multi-pass membrane protein
  PMIDs: 8905232, 9278503, 16738553
  Pfam: PF13953, PF13954, PF00577

1.B.11.3.1  Type γ fimbrial usher, FimC
  Example: FimC of Bordetella pertussis (P33410) [Gram-negative bacteria]
  Protein: fimC (P33410) - Outer membrane usher protein FimC - Bordetella pertussis (strain Tohama I / ATCC BAA-589 / NCTC 13251) - 1 TMS - Cell outer membrane / Multi-pass membrane protein
  PMIDs: 1360139, 1354611, 12910271
  Pfam: PF00577

1.B.11.3.2  The outer membrane usher protein, MrkC precursor (for type III fimbriae) (Burmolle et al., 2008)Gram-negative BacteriaMrkC precursor of Bordetella pertussis (P21647)
  Protein: mrkC (P21647) - Outer membrane usher protein MrkC - Klebsiella pneumoniae - 1 TMS - Cell outer membrane / Multi-pass membrane protein
  PMIDs: 1670938
  Pfam: PF00577

1.B.11.3.3  Type γ4 fimbrial usher, HtrE or EcpC. Functions with EcpD to assemble the E. coli common pilus, and extracellular fiber-like structure that plays a role in early biofilm formation and host cell recognition (Garnett et al. 2012).
  Example: HtrE of E. coli (P33129) [Gram-negative bacteria]
  Protein: htrE (P33129) - Outer membrane usher protein HtrE - Escherichia coli (strain K12) - Cell outer membrane / Multi-pass membrane protein
  PMIDs: 8102362, 8202364, 9278503, 16738553
  Pfam: PF00577

1.B.11.3.4  Type γ3 fimbrial usher, CssD
  Example: CssD of E. coli (P53513) [Gram-negative bacteria]
  Protein: cssD (P53513) - Outer membrane usher protein CssD - Escherichia coli - 1 TMS - Cell outer membrane / Multi-pass membrane protein
  Pfam: PF00577

1.B.11.3.5  Type γ1 fimbrial usher, YcbS
  Example: YcbS of E. coli (Q8CVM4) [Gram-negative bacteria]
  Protein: Q8CVM4 - Hypothetical outer membrane usher protein ycbS - Escherichia coli O6 - 1 TMS - Cell outer membrane / Multi-pass membrane protein
  PMIDs: 12471157
  Pfam: PF00577

1.B.11.3.6  Type γ2 fimbrial usher, YraJ
  Example: YraJ of E. coli (P42915) [Gram-negative bacteria]
  Protein: yraJ (P42915) - Outer membrane usher protein YraJ - Escherichia coli (strain K12) - 1 TMS - Cell outer membrane / Multi-pass membrane protein
  PMIDs: 9278503, 16738553
  Pfam: PF00577

1.B.11.3.7  Usher protein, CupB3 (POTRA domain containing P-usher) [Dual function in secreting fimbril subunits and cell surface adhesin, CupB5 (Q9HWU6) which is homologous to members of the AT1 and AT2 families (1.B.12 and 1.B.40)] (Ruer et al., 2008).
  Example: CupB3 Usher of Pseudomonas aeruginosa (Q9HWU4) [Gram-negative bacteria]
  Protein: cupB3 (Q9HWU4) - Usher CupB3 - Pseudomonas aeruginosa - Membrane / Multi-pass membrane protein
  PMIDs: 10984043
  Pfam: PF00577

1.B.11.3.8  Usher, Caf1A, important for F1 antigen assembly
  Example: Caf1A of Yersinia pestis (P26949) [Bacteria]
  Protein: caf1A (P26949) - F1 capsule-anchoring protein - Yersinia pestis - Cell outer membrane / Multi-pass membrane protein
  Structures: 2XET, 3FCG, 4B0E, 4B0M
  PMIDs: 1551441, 9826348, 9748454, 11586360, 15368893
  Pfam: PF00577

1.B.11.3.9  Fimbial usher protein, FimD
  Example: FimD of E. coli (P30130) [Bacteria]
  Protein: fimD (P30130) - Outer membrane usher protein FimD - Escherichia coli (strain K12) - 1 TMS - Cell outer membrane / Multi-pass membrane protein
  Structures: 1ZDV, 1ZDX, 1ZE3, 3BWU, 3OHN, 3RFZ, 4J3O, 6E14, 6E15
  PMIDs: 1970114, 7610040, 9278503, 16738553, 12842468
  Pfam: PF00577

1.B.11.3.10  Outer membrane usher protein FasD
  Example: FasD of E. coli [Bacteria]
  Protein: fasD (P46000) - Outer membrane usher protein FasD - Escherichia coli - 1 TMS - Cell outer membrane / Multi-pass membrane protein
  PMIDs: 7906265
  Pfam: PF13953, PF13954, PF00577

1.B.11.3.11  Fimbrial usher, YehB of 826 aas.
  Example: YehB of E. coli
  Protein: yehB (P33341) - Outer membrane usher protein YehB - Escherichia coli (strain K12) - 1 TMS - Cell outer membrane / Multi-pass membrane protein

1.B.11.3.12  Type β fimbrial usher, YhcD
  Example: YhcD of E. coli (P45420) [Bacteria]
  Protein: yhcD (P45420) - Uncharacterized outer membrane usher protein YhcD - Escherichia coli (strain K12) - Cell outer membrane / Multi-pass membrane protein
  Pfam: PF00577

1.B.11.4.1  Type α fimbrial usher, CfaC
  Example: CfaC of E. coli (P25733) [Bacteria]
  Protein: cfaC (P25733) - CFA/I fimbrial subunit C - Escherichia coli - 1 TMS - Fimbrium
  PMIDs: 2569152, 1352712

1.B.11.4.2  Fimbrial O.M. usher protein (760aas)
  Example: Usher protein of Burkholderia multivorans (A9AQJ0) [β-proteobacteria]
  Protein: A9AQJ0 - Fimbrial biogenesis outer membrane usher protein (Putative uncharacterized protein) - Burkholderia multivorans (strain ATCC 17616 / 249) - 1 TMS - Cell outer membrane / Multi-pass membrane protein
  Pfam: PF00577

1.B.11.5.1  Fimbrial usher protein of 729 aas (Nuccio and Bäumler, 2007). Note: Deinococcus radiodurans has an envelope with two membranes; the outer membrane lacks lipopolysaccharide.
  Example: Fimbrial usher protein of Deinococcus radiodurans [Deinococcus/Thermus]
  Protein: E5E91_RS15430 (Q9RZQ7) - Uncharacterized protein - Deinococcus radiodurans (strain ATCC 13939 / DSM 20539 / JCM 16871 / LMG 4051 / NBRC 15346 / NCIMB 9279 / R1 / VKM B-1422) - 1 TMS
  PMIDs: 9278503, 16738553

1.B.11.6.1  Type σ fimbrial usher, CsuD
  Example: CsuD of Acinetobacter baumannii (Q6XBY3) [Bacteria]
  Protein: csuD (Q6XBY3) - CsuD - Acinetobacter baumannii - 1 TMS - Cell outer membrane / Multi-pass membrane protein
  PMIDs: 14663080
  Pfam: PF00577

1.B.11.6.2  Fimbrial usher protein
  Example: FUP of Myxococcus xanthus [Proteobacteria]
  Protein: Q1D5L0 - Protein transporter, outer membrane fimbrial usher porin (FUP) family - Myxococcus xanthus (strain DK 1622) - 1 TMS

1.B.11.6.3  Fimbrial usher, PapC
  Example: PapC homologue of Spirochaeta africana [Spirochaetes]
  Protein: H9UFX4 - P pilus assembly protein, porin PapC - Spirochaeta africana (strain ATCC 700263 / DSM 8902 / Z-7692)

1.B.11.6.4  Fimbrial usher protein of 892 aas (Nuccio and Bäumler 2007).
  Example: Fimbrial usher protein of Synechocystis sp. [Cyanobacteria]
  Protein: Q55676 - Slr0019 protein - Synechocystis sp. (strain PCC 6803 / Kazusa) - 1 TMS

1.B.11.7.1  Fimbrial O.M. usher protein (760aas) Bacteria Proteobacteria Usher protein of Burkholderia multivorans (A9AQJ0)

1.B.11.8.1  Fimbrial usher protein of 729 aas (Nuccio and Bäumler, 2007). Note: Deinococcus radiodurans has an envelope with two membranes; the outer membrane lacks lipopolysaccharide.
  Example: Bacteria Deinococcus-Thermus Fimbrial usher protein of Deinococcus radiodurans